# (Gal)3 (GalNAc)1 (GlcNAc)2 (LFuc)1
KEGG glycan G01925

Properties:
  Mass: 1260.2
  Composition: (Gal)3 (GalNAc)1 (GlcNAc)2 (LFuc)1

References:
  Klein A et al. Primary structure of neutral oligosaccharides derived from respiratory-mucus glycoproteins of a patient suffering from bronchiectasis, determined by combination of 500-MHz 1H-NMR spectroscopy and quantitative sugar analysis. 1. Structure of 16 oligosaccharides having the Gal beta(1----3)GalNAc-ol core (type 1) or the Gal beta(1----3)[GlcNAc beta(1----6)]GalNac-ol core (type 2). Eur J Biochem 171:631-42 (1988) PMID:3345749
